Functional category: Carbohydrate transport and metabolism
Species: Bacteria and Archaea
Database: COG database 2024

Orthologous groups:
- TktA: Transketolase (COG0021)
- Pgm: Phosphoglucomutase/phosphomannomutase (COG0033)
- Rpe: Pentose-5-phosphate-3-epimerase (COG0036)
- GapA: Glyceraldehyde-3-phosphate dehydrogenase/erythrose-4-phosphate dehydrogenase (COG0057)
- GlgP: Glucan phosphorylase (COG0058)
- RpiA: Ribose 5-phosphate isomerase (COG0120)
- Pgk: 3-phosphoglycerate kinase (COG0126)
- Eno: Enolase (COG0148)
- TpiA: Triosephosphate isomerase (COG0149)
- GalK: Galactokinase (COG0153)
- Fbp: Fructose-1,6-bisphosphatase (COG0158)
- Pgi: Glucose-6-phosphate isomerase (COG0166)
- TalA: Transaldolase/fructose-6-phosphate aldolase (COG0176)
- Fba: Fructose/tagatose bisphosphate aldolase (COG0191)
- PfkA: 6-phosphofructokinase (COG0205)
- MtlD: Mannitol-1-phosphate/altronate dehydrogenases (COG0246)
- UlaD: 3-keto-L-gulonate-6-phosphate decarboxylase (COG0269)
- GmhA: Phosphoheptose isomerase (COG0279)
- GlgB: 1,4-alpha-glucan branching enzyme (COG0296)
- GlgA: Glycogen synthase (COG0297)
- Gnd: 6-phosphogluconate dehydrogenase (COG0362)
- NagB: 6-phosphogluconolactonase/Glucosamine-6-phosphate isomerase/deaminase (COG0363)
- Zwf: Glucose-6-phosphate 1-dehydrogenase (COG0364)
- AmyA: Glycosidase/amylase (phosphorylase) (COG0366)
- OtsA: Trehalose-6-phosphate synthase, GT20 family (COG0380)
- MngB: Alpha-mannosidase (COG0383)
- CofD: Archaeal 2-phospho-L-lactate transferase/Bacterial gluconeogenesis factor, CofD/UPF0052 family (COG0391)
- UgpE: ABC-type glycerol-3-phosphate transport system, permease component (COG0395)
- PhoE: Broad specificity phosphatase PhoE (COG0406)
- GlgC: Glucose-1-phosphate adenylyltransferase (ADP-glucose pyrophosphorylase) (COG0448)
- PykF: Pyruvate kinase (COG0469)
- CitT: Di- and tricarboxylate antiporter (COG0471)
- ProP: MFS family permease, includes anhydromuropeptide permease AmpG (COG0477)
- SuhB: Archaeal fructose-1,6-bisphosphatase or related enzyme, inositol monophosphatase family (COG0483)
- RbsK: Sugar or nucleoside kinase, ribokinase family (COG0524)
- PpsA: Phosphoenolpyruvate synthase/pyruvate phosphate dikinase (COG0574)
- LhgO: L-2-hydroxyglutarate oxidase LhgO (COG0579)
- GlpF: Glycerol uptake facilitator or related aquaporin (Major Intrinsic protein Family) (COG0580)
- GpmA: Phosphoglycerate mutase (BPG-dependent) (COG0588)
- YcjU: Beta-phosphoglucomutase, HAD superfamily (COG0637)
- ManC: Mannose-6-phosphate isomerase, cupin superfamily (COG0662)
- YeaD: D-hexose-6-phosphate mutarotase (COG0676)
- GpmI: Phosphoglycerate mutase (BPG-independent), AlkP superfamily (COG0696)
- RpiB: Ribose 5-phosphate isomerase RpiB (COG0698)
- PgaB: Peptidoglycan/xylan/chitin deacetylase, PgdA/NodB/CDA1 family (COG0726)
- FucP: Fucose permease (COG0738)
- GutQ: D-arabinose 5-phosphate isomerase GutQ (COG0794)
- Eda: 2-keto-3-deoxy-6-phosphogluconate aldolase (COG0800)
- Glk: Glucokinase (COG0837)
- DeoB: Phosphopentomutase (COG1015)
- YqeC: 6-phosphogluconate dehydrogenase (decarboxylating) (COG1023)
- AdhP: D-arabinose 1-dehydrogenase, Zn-dependent alcohol dehydrogenase family (COG1064)
- AraB: Ribulose kinase (COG1069)
- XylB: Sugar (pentulose or hexulose) kinase (COG1070)
- PtsA: Phosphoenolpyruvate-protein kinase (PTS system EI component in bacteria) (COG1080)
- YcjR: Sugar phosphate isomerase/epimerase (COG1082)
- GalT: Galactose-1-phosphate uridylyltransferase (COG1085)
- FruK: 1-phosphofructokinase or 6-phosphofructokinase II (COG1105)
- ManB: Phosphomannomutase (COG1109)
- MglA: ABC-type sugar transport system, ATPase component (COG1129)
- TagH: ABC-type polysaccharide/polyol phosphate transport system, ATPase component (COG1134)
- AraH: Ribose/xylose/arabinose/galactoside ABC-type transport system, permease component (COG1172)
- UgpA: ABC-type sugar transport system, permease component (COG1175)
- WcaE: Glycosyltransferase, GT2 family (COG1216)
- PtsG1: Phosphotransferase system IIC components, glucose/maltose/N-acetylglucosamine-specific (COG1263)
- PtsG2: Phosphotransferase system IIB components (COG1264)
- FrwC: Phosphotransferase system, fructose-specific IIC component (COG1299)
- UxuA: D-mannonate dehydratase (COG1312)
- CelA: Phosphotransferase system cellobiose-specific component IIB (COG1440)
- FrwB: Phosphotransferase system fructose-specific component IIB (COG1445)
- CelC: Phosphotransferase system cellobiose-specific component IIA (COG1447)
- Alpha-amylase/alpha-mannosidase, GH57 family (COG1449)
- CelB: Phosphotransferase system cellobiose-specific component IIC (COG1455)
- BglX: Periplasmic beta-glucosidase and related glycosidases (COG1472)
- ManA: Mannose-6-phosphate isomerase, class I (COG1482)
- CelF: Alpha-galactosidase/6-phospho-beta-glucosidase, family 4 of glycosyl hydrolase (COG1486)
- SfsA: DNA-binding protein, stimulates sugar fermentation (COG1489)
- GlpX: Fructose-1,6-bisphosphatase/sedoheptulose 1,7-bisphosphatase or related protein (COG1494)
- YicI: Alpha-glucosidase/xylosidase, GH31 family (COG1501)
- PulA: Pullulanase/glycogen debranching enzyme (COG1523)
- Predicted glycosyl hydrolase, contains GH57 and DUF1957 domains (COG1543)
- ATH1: Phosphatase/phosphodiesterase/kojibiose phosphorylase YcjT/PafA/Npp1, AlkP superfamily (COG1554)
- DctQ: TRAP-type C4-dicarboxylate transport system, large permease component (COG1593)
- SacC: Sucrose-6-phosphate hydrolase SacC, GH32 family (COG1621)
- TreA: Neutral trehalase (COG1626)
- THI4: Thiazole synthase/Archaeal ribulose 1,5-bisphosphate synthetase (COG1635)
- DctP: TRAP-type C4-dicarboxylate transport system, periplasmic component (COG1638)
- MalQ: 4-alpha-glucanotransferase (COG1640)
- UgpB: ABC-type glycerol-3-phosphate transport system, periplasmic component (COG1653)
- TagG: ABC-type polysaccharide/teichoic acid/polyol phosphate export permease (COG1682)
- PK_C: Ligand-binding PK_C domain of pyruvate kinase and diadenylate cyclases (COG1751)
- PtsN: Phosphotransferase system mannitol/fructose-specific IIA domain (Ntr-type) (COG1762)
- MgsA: Methylglyoxal synthase (COG1803)
- YjiC: UDP:flavonoid glycosyltransferase YjiC, YdhE family (COG1819)
- NagA: N-acetylglucosamine-6-phosphate deacetylase (COG1820)
- FbaB: Fructose-bisphosphate aldolase class Ia, DhnA family (COG1830)
- AfuA: ABC-type transport systems for B6 and hexose phosphate, periplasmic component (COG1840)
- RbcL: Ribulose 1,5-bisphosphate carboxylase, large subunit, or a RuBisCO-like protein (COG1850)
- RbsD: D-ribose pyranose/furanose isomerase RbsD (COG1869)
- GanA: Beta-galactosidase GanA (COG1874)
- OtsB: Trehalose-6-phosphate phosphatase (COG1877)
- RbsB: ABC-type sugar transport system, periplasmic component, contains N-terminal xre family HTH domain (COG1879)
- PpcA: Phosphoenolpyruvate carboxylase (COG1892)
- UxaC: Glucuronate isomerase (COG1904)
- GlxK: Glycerate kinase (COG1929)
- NagC: Sugar kinase of the NBD/HSP70 family, may contain an N-terminal HTH domain (COG1940)
- FbpA: Archaeal fructose 1,6-bisphosphatase (COG1980)
- GalM: Galactose mutarotase or related enzyme (COG2017)
- Pgk2: 2-phosphoglycerate kinase/Mevalonate-3-phosphate 5-kinase (COG2074)
- PrpD: 2-methylcitrate dehydratase PrpD (COG2079)
- XylA: Xylose isomerase (COG2115)
- LmbE: N-acetylglucosaminyl deacetylase, LmbE family (COG2120)
- YliI: Glucose/arabinose dehydrogenase, beta-propeller fold (COG2133)
- OxdD: Oxalate decarboxylase/archaeal phosphoglucose isomerase, cupin superfamily (COG2140)
- Predicted glycosyl hydrolase, GH43/DUF377 family (COG2152)
- LigW: 5-carboxyvanillate decarboxylase LigW (lignin degradation), amidohydro domain (COG2159)
- AraA: L-arabinose isomerase (COG2160)
- MalE: Maltose-binding periplasmic protein MalE (COG2182)
- NagE: Phosphotransferase system IIA component (COG2190)
- MelB: Na+/melibiose symporter or related transporter (COG2211)
- MtlA: Phosphotransferase system, mannitol-specific IIBC component (COG2213)
- UlaG: L-ascorbate lactonase UlaG, metallo-beta-lactamase superfamily (COG2220)
- UhpC: Sugar phosphate permease (COG2271)
- BglS: Beta-glucanase, GH16 family (COG2273)
- CitE: Citrate lyase beta subunit (COG2301)
- GH114: Endo-alpha-1,4 polygalactosaminidase, GH114 family (COG2342)
- DAK1: Dihydroxyacetone kinase (COG2376)
- GckA: Glycerate-2-kinase (COG2379)
- FucI: L-fucose isomerase or related protein (COG2407)
- PrpB: 2-Methylisocitrate lyase and related enzymes, PEP mutase family (COG2513)
- GntT: H+/gluconate symporter GntT or related permease, GntP/DsdX family (COG2610)
- DcuA: Anaerobic C4-dicarboxylate transporter (COG2704)
- Pgl: 6-phosphogluconolactonase, cycloisomerase 2 family (COG2706)
- UxaA: Altronate dehydratase (COG2721)
- BglB: Beta-glucosidase/6-phospho-beta-glucosidase/beta-galactosidase (COG2723)
- BglC: Aryl-phospho-beta-D-glucosidase BglC, GH1 family (COG2730)
- NanQ: N-acetylneuraminate anomerase NanQ, YhcH/YjgK/YiaL family (COG2731)
- AraJ: Predicted arabinose efflux permease AraJ, MFS family (COG2814)
- YibQ: Uncharacterized conserved protein YibQ, putative polysaccharide deacetylase 2 family (COG2861)
- ManX: Phosphotransferase system, mannose/fructose-specific component IIA (COG2893)
- YihS: Mannose or cellobiose epimerase, N-acyl-D-glucosamine 2-epimerase family (COG2942)
- BadF: BadF-type ATPase, related to human N-acetylglucosamine kinase (COG2971)
- FN3K: Fructosamine-3-kinase (COG3001)
- NanE: Putative N-acetylmannosamine-6-phosphate epimerase (COG3010)
- UlaA: Ascorbate-specific PTS system IIC component UlaA (COG3037)
- DctM: TRAP-type C4-dicarboxylate transport system, small permease component YiaM (COG3090)
- GH19: Chitinase, GH19 family (COG3179)
- LacZ: Beta-galactosidase/beta-glucuronidase (COG3250)
- GntK: Gluconate kinase (COG3265)
- TreY: Maltooligosyltrehalose synthase (COG3280)
- Ble: Predicted trehalose synthase (COG3281)
- ChiA: Chitinase, GH18 family (COG3325)
- GalA: Alpha-galactosidase (COG3345)
- RhaD: Rhamnose utilisation protein RhaD, predicted bifunctional aldolase and dehydrogenase (COG3347)
- YvrE: Sugar lactone lactonase YvrE (COG3386)
- SGA1: Glucoamylase (glucan-1,4-alpha-glucosidase), GH15 family (COG3387)
- ChbG: Chitooligosaccharide deacetylase ChbG, YdjC/CelG family (COG3394)
- OtnK: D-threonate/D-erythronate kinase OtnK and related C4-acid sugar kinases, YgbK/DUF1537 family (COG3395)
- BcsZ: Endo-1,4-beta-D-glucanase Y (COG3405)
- GDB1: Glycogen debranching enzyme (alpha-1,6-glucosidase) (COG3408)
- SgaB: Phosphotransferase system, galactitol-specific IIB component (COG3414)
- OpcA: Glucose-6-phosphate dehydrogenase activity regulator OpcA (COG3429)
- AgaB: Phosphotransferase system, mannose/fructose/N-acetylgalactosamine-specific component IIB (COG3444)
- Cellobiose phosphorylase, GH36 family (COG3459)
- Chi1: Chitinase (COG3469)
- XynB2: Beta-xylosidase (COG3507)
- LpqC: Acetyl xylan esterase AxeA and related esterases, LpqC family (COG3509)
- Chb: N-acetyl-beta-hexosaminidase (COG3525)
- HybA1: Beta-L-arabinofuranosidase, GH127 family (COG3533)
- AbfA: Alpha-L-arabinofuranosidase (COG3534)
- GH92: Putative alpha-1,2-mannosidase, GH92 family (COG3537)
- GH125: Alpha-mannosidase, glycosyl hydrolase family GH125 (COG3538)
- Fba1: Fructose-bisphosphate aldolase class 1 (COG3588)
- NolL: Fucose 4-O-acetylase or related acetyltransferase (COG3594)
- Hyi: Hydroxypyruvate/dehydroerythronate isomerase, Hyi/OtnI family (COG3622)
- SgaU: L-ribulose-5-phosphate 3-epimerase UlaE (COG3623)
- ApgM: 2,3-bisphosphoglycerate-independent phosphoglycerate mutase, archaeal type (COG3635)
- AguA2: Alpha-glucuronidase (COG3661)
- XynB: Beta-xylosidase (COG3664)
- AfuC: Alpha-L-fucosidase (COG3669)
- LacD: Tagatose-1,6-bisphosphate/sulfofructosephosphate aldolase (COG3684)
- XynA: Endo-1,4-beta-xylanase, GH35 family (COG3693)
- PhnN: Ribose 1,5-bisphosphate kinase PhnN (COG3709)
- ManY: Phosphotransferase system, mannose/fructose/N-acetylgalactosamine-specific IIC component (COG3715)
- ManZ: Phosphotransferase system, mannose/fructose/N-acetylgalactosamine-specific IID component (COG3716)
- KduI: 5-keto 4-deoxyuronate isomerase (COG3717)
- IolB: 5-deoxy-D-glucuronate isomerase (COG3718)
- SrlA: Phosphotransferase system sorbitol-specific IIC component (COG3730)
- SrlB: Phosphotransferase system sorbitol-specific IIA component (COG3731)
- SrlE: Phosphotransferase system sorbitol-specific IIB component (COG3732)
- DgoK: 2-keto-3-deoxy-galactonokinase (COG3734)
- YedP: Mannosyl-3-phosphoglycerate phosphatase YedP/MpgP, HAD superfamily (COG3769)
- SgcC: Phosphotransferase system, galactitol-specific IIC component (COG3775)
- YdaE: D-lyxose ketol-isomerase (COG3822)
- MalG: ABC-type maltose transport system, permease component MalG (COG3833)
- HpcH: 2-keto-3-deoxy-L-rhamnonate aldolase RhmA (COG3836)
- MalK: ABC-type sugar transport system, ATPase component MalK (COG3839)
- FbpC: Fructose-1,6-bisphosphatase (COG3855)
- PelB: Pectate lyase (COG3866)
- GanB: Arabinogalactan endo-1,4-beta-galactosidase (COG3867)
- Ega3: Alpha-1,4 polygalactosaminidase, glycosyl hydrolase family GH114 (COG3868)
- IolJC2: 2-deoxy-5-keto-D-gluconate 6-phosphate aldolase, DUF2090 domain, often fused to 5-dehydro-2-deoxygluconokinase (COG3892)
- FruA: N-terminal domain of the PTS fructose-specific IIB component (COG3925)
- Endo-1,4-beta-mannosidase (COG3934)
- YfiQ: Membrane-bound acyltransferase YfiQ, involved in biofilm formation (COG3936)
- GH43: Beta-xylosidase, GH43 family (COG3940)
- PrkB: Phosphoribulokinase (COG3954)
- XFP: Phosphoketolase (COG3957)
- TktA2: Transketolase, C-terminal subunit (COG3958)
- TktA1: Transketolase, N-terminal subunit (COG3959)
- PDC1: TPP-dependent 2-oxoacid decarboxylase, includes indolepyruvate decarboxylase (COG3961)
- IolD: TPP-dependent trihydroxycyclohexane-1,2-dione (THcHDO) dehydratase, myo-inositol metabolism (COG3962)
- Chitodextrinase (COG3979)
- SWEET: Sugar transporter, SemiSWEET family, contains PQ motif (COG4095)
- ManB2: Beta-mannanase (COG4124)
- Predicted sugar epimerase, xylose isomerase-like family (COG4130)
- FucU: L-fucose mutarotase/ribose pyranase, RbsD/FucU family (COG4154)
- LytD: Beta- N-acetylglucosaminidase (COG4193)
- LplB: ABC-type polysaccharide transport system, permease component (COG4209)
- MglC: ABC-type glucose/galactose transport system, permease component (COG4211)
- XylF: ABC-type xylose transport system, periplasmic component (COG4213)
- XylH: ABC-type xylose transport system, permease component (COG4214)
- YesR: Rhamnogalacturonyl hydrolase YesR (COG4225)
- QRI1: UDP-N-acetylglucosamine pyrophosphorylase (COG4284)
- GBA2: Beta-glucosidase, glycosyl-hydrolase family 116 (COG4354)
- NanH: Neuraminidase (sialidase) NanH, contains C-terminal autotransporter domain (COG4409)
- RbcS: Ribulose bisphosphate carboxylase small subunit (COG4451)
- GalT2: Galactose-1-phosphate uridylyltransferase (COG4468)
- GatZ: Tagatose-1,6-bisphosphate aldolase non-catalytic subunit AgaZ/GatZ (COG4573)
- LamB: Maltoporin (phage lambda and maltose receptor) (COG4580)
- NAGPA: Sugar-P-sugar glycosidase (uncovering enzyme, UCE), NAGPA superfamily (COG4632)
- MtlA2: Mannitol/fructose-specific phosphotransferase system, IIA domain (COG4668)
- GT28C: Glycosyl transferase family 28 C-terminal domain (COG4671)
- PemB: Pectin methylesterase and related acyl-CoA thioesterases (COG4677)
- Predicted neuraminidase (sialidase) (COG4692)
- Endo-beta-N-acetylglucosaminidase D (COG4724)
- RhaA: L-rhamnose isomerase (COG4806)
- Pfk2: ADP-dependent glucokinase/phosphofructokinase (COG4809)
- ThuA: Trehalose utilization protein (COG4813)
- Predicted alpha-1,6-mannanase, GH76 family (COG4833)
- DOMON: Carbohydrate-binding DOMON domain (COG4945)
- GlcU: Glucose uptake protein GlcU (COG4975)
- Gcd: Glucose dehydrogenase, PQQ-dependent (COG4993)
- UDP-N-acetylglucosamine transferase subunit ALG13 (COG5017)
- Hxk: Hexokinase (COG5026)
- EpsI: Exopolysaccharide biosynthesis protein EpsI, predicted pyruvyl transferase (COG5039)
- YG: Glucan-binding domain (YG repeat) (COG5263)
- CelA1: Cellulase/cellobiase CelA1 (COG5297)
- Scw11: Exo-beta-1,3-glucanase,  GH17 family (COG5309)
- Endo-beta-1,2-glucanase, glucoamylase superfamily (COG5368)
- Pgu1: Polygalacturonase (COG5434)
- Acf2: Endoglucanase Acf2 (COG5498)
- YvdJ: Maltodextrin utilization protein YvdJ (function unknown) (COG5521)
- Mannosyltransferase related to Gpi18 (COG5542)
